cinnamoylglycine
Mus musculus, Comparative Toxicogenomics Database, MeSH C090448

Effects on cell and tissue processes:
- [Podophyllotoxin affects amino acid metabolic process] which results in decreased abundance of cinnamoylglycine, in Heart (PMID 39706312)
